A tailoring enzyme of natural product biosynthesis.

Organism: Lactuca sativa (Garden lettuce)
Cofactors: Heme, Fe
Lactuca sativa Germacrene A Oxidase

Reaction 1: oxidation. Converts germacrene A to germacrene A acid via three-step oxidation
  C=C(C)[C@@H]1C/C=C(\C)CC/C=C(\C)CC1 => C=C(C(=O)O)[C@@H]1CC=C(C)CCC=C(C)CC1 [intermediate]
  reaction SMARTS: [#6:1]-[#6:2]1=[#6:3]-[#6:4]-[#6:5]-[#6:6](-[#6:15])=[#6:7]-[#6:8]-[#6@@:9](/[#6:12](-[#6:14])=[#6:13])-[#6:10]-[#6:11]-1>>[#6:1]-[#6:2]1=[#6:3]-[#6:4]-[#6:5]-[#6:6](-[#6:15])=[#6:7]-[#6:8]-[#6@@:9](/[#6:12](-[#6:14](-[#8])=[#8])=[#6:13])-[#6:10]-[#6:11]-1
  Rhea 30303, EC 1.14.14.95
  evidence: Heterologous expression, In vitro assay; doi:10.1074/jbc.M110.111757, doi:10.1104/pp.19.00629
Reaction 2: oxidation. Converts amorphadiene to artemisinic acid via three-step oxidation
  C=C(C)[C@@H]1CC[C@@H](C)[C@@H]2CCC(C)=C[C@@H]21 => C=C(C(=O)O)[C@@H]1CC[C@@H](C)[C@@H]2CCC(C)=C[C@@H]21 [intermediate]
  reaction SMARTS: [#6:1]\[#6@:2]1-[#6@@:7]2/[#6:8]-[#6:9]-[#6:10](-[#6:12])=[#6:11]/[#6@@:6]-2-[#6@:5](/[#6:13](-[#6:15])=[#6:14])-[#6:4]-[#6:3]-1>>[#6:1]\[#6@:2]1-[#6@@:7]2/[#6:8]-[#6:9]-[#6:10](-[#6:12])=[#6:11]/[#6@@:6]-2-[#6@:5](/[#6:13](-[#6:15](-[#8])=[#8])=[#6:14])-[#6:4]-[#6:3]-1
  evidence: Heterologous expression, In vitro assay; doi:10.1074/jbc.M110.111757, doi:10.1104/pp.19.00629
Reaction 3: oxidation. Converts valerenadiene to valerenic acid via three-step oxidation
  CC(C)=C[C@@H]1CC[C@@H](C)[C@H]2CCC(C)=C12 => CC(=C[C@@H]1CC[C@@H](C)[C@H]2CCC(C)=C12)C(=O)O [intermediate]
  reaction SMARTS: [#6:1]\[#6@:2]1-[#6@@:10]2-[#6:6](=[#6:7](-[#6:11])-[#6:8]-[#6:9]\2)-[#6@:5](/[#6:12]=[#6:13](-[#6:15])-[#6:14])-[#6:4]-[#6:3]-1>>[#6:1]\[#6@:2]1-[#6@@:10]2-[#6:6](=[#6:7](-[#6:11])-[#6:8]-[#6:9]\2)-[#6@:5](/[#6:12]=[#6:13](-[#6:14](-[#8])=[#8])-[#6:15])-[#6:4]-[#6:3]-1
  evidence: Heterologous expression, In vitro assay; doi:10.1104/pp.19.00629
Reaction 4: oxidation. Converts valencene to nootkatone
  C=C(C)[C@@H]1CCC2=CCC[C@@H](C)[C@]2(C)C1 => C=C(C)[C@@H]1CCC2=CC(=O)C[C@@H](C)[C@]2(C)C1 [intermediate]
  reaction SMARTS: [#6:1]/[#6@:2]1-[#6@:7]2(/[#6:15])-[#6:8]-[#6@:9](\[#6:12](-[#6:14])=[#6:13])-[#6:10]-[#6:11]-[#6:6]-2=[#6:5]-[#6:4]-[#6:3]-1>>[#6:1]/[#6@:2]1-[#6@:7]2(/[#6:15])-[#6:8]-[#6@:9](\[#6:12](-[#6:14])=[#6:13])-[#6:10]-[#6:11]-[#6:6]-2=[#6:5]-[#6:4](=[#8])-[#6:3]-1
  evidence: Heterologous expression, In vitro assay; doi:10.1104/pp.19.00629

References: doi:10.1074/jbc.M110.111757, doi:10.1104/pp.19.00629

The enzyme is LsGAO1, Cytochrome P450 (MITE MITE0000214; uniprot D5J9U8, genpept ADF32078.1).